# yehF

Organism: Escherichia coli K-12 MG1655
Source: RegulonDB 14.5
Location: 2196474-2197298, forward strand
Promoter sequences: the transcription start is the capital letter

Genes in order:
1. yehF (b2115): PF05406 family protein YehF

Transcription units:
- yehF, from promoter yehFp (sigma70), start -29 from yehF, sequence agttgttttcttgcgattttgtctctctctaacccgcataaatactggtagcatctgcatTcaactggataaaattacagg; activated by RcsB-BglJ; repressed by LexA. Strong evidence, PMID 10760155.
